CREM (Homo sapiens): relations recorded in Comparative Toxicogenomics Database
This database curates links between chemicals and genes. Its gene-to-gene pairs are inferred by rule, often only because both genes are linked to the same chemical, so the cited papers may not show a direct effect.

CREM has its expression controlled by EGF [PMID 24758408]; NOG [PMID 27188386]; PIK3CA [PMID 20453058]; RGS2 [PMID 34170685].
CREM is affected by 1,4-phenylenediamine [PMID 19371601]; 1-chloro-2,4-dinitrobenzene [PMID 17374397, 19371601]; 1-fluoro-2,4-dinitrobenzene [PMID 21362464]; 15-acetyldeoxynivalenol [PMID 23792671]; 17beta-estradiol [PMID 20106945, 20823114, 23019147, 24758408, 32145629]; 4,4'-sulfonyldiphenol [PMID 31601247]; 4-(ethoxymethylene)-2-phenyloxazol-5-one [PMID 17374397]; 5-azacytidine [PMID 20823114]; Arsenic Trioxide [PMID 20458559]; CGP 52608 [PMID 28238834]; Copper [PMID 20971185, 30911355]; DDE [PMID 27589886]; FR900359 [PMID 37730182]; N(alpha)-methyl-L-tryptophan [PMID 31054353]; Zinc deficiency [PMID 18593933]; acrylamide [PMID 32763439]; aflatoxin B1 [PMID 27153756]; ammonium hexachloroplatinate [PMID 19371601]; aristolochic acid A [PMID 33212167]; bathocuproine disulfonic acid [PMID 15477007]; benzene [PMID 15929907]; benzo[a]pyrene [PMID 27901495]; beta-naphthoflavone [PMID 19737606]; bisphenol A [PMID 29275510, 31601247, 36232920]; bortezomib [PMID 20977926].
CREM is affected by bucladesine [PMID 20823114]; cadmium atom [PMID 21120746]; caffeine [PMID 35688186]; chelator [PMID 30911355]; cinnamaldehyde [PMID 19524605]; cobalt dichloride [PMID 19376846]; copper(II) oxide [PMID 22077320]; cyclosporin A [PMID 20106945, 27989131]; diethylstilbestrol [PMID 36621641]; dorsomorphin [PMID 27188386]; doxorubicin [PMID 20211217, 29803840]; eugenol [PMID 17374397]; fulvestrant [PMID 31601247]; gallic acid [PMID 34408198]; ionomycin [PMID 15477007]; medroxyprogesterone acetate [PMID 20823114]; methotrexate [PMID 24449571]; nickel atom [PMID 14575637, 24768652]; nickel sulfate [PMID 16780908, 17374397]; ozone [PMID 35430440]; p-chloromercuribenzoic acid [PMID 27188386]; paracetamol [PMID 21420995, 29067470]; perfluorooctanoic acid [PMID 25868421]; phenylmercury acetate [PMID 26272509, 27188386]; phorbol 13-acetate 12-myristate [PMID 15477007].
CREM is affected by picoxystrobin [PMID 33512557]; pyrrolidine dithiocarbamate [PMID 15477007]; rigosertib [PMID 22351695]; rotenone [PMID 33512557]; sodium arsenite [PMID 14523996, 28589171]; sunitinib [PMID 31533062]; thiram [PMID 19371601]; torcetrapib [PMID 19164467, 23228038]; trichostatin A [PMID 14575637, 26272509, 27188386, 28542535]; triclosan [PMID 29596926, 30510588]; valproic acid [PMID 23179753, 25979313, 29154799]; vorinostat [PMID 27188386].
CREM is in a complex with RORA.